SALL4 (spalt like transcription factor 4)
Homo sapiens, PhosphoSitePlus regulatory sites

Protein type: C2H2-type zinc finger protein; Cancer Testis Antigen (CTA); DNA-binding
UniProt: Q9UJQ4-2

Modified sites with a known effect (5):
- K156 sumoylation: AESVVYLkTETALPP | function: protein stabilization; molecular association, regulation; intracellular localization | process: transcription, induced | protein binding: Oct4 (disrupted) | PMID 23012367
- K190 ubiquitylation: LQALRGTkVAVNQRS | function: protein degradation | process: carcinogenesis, inhibited; cell motility, inhibited | PMID 29511085
- K316 sumoylation: GLAPFTLkPDGTRVL | function: protein stabilization; molecular association, regulation; intracellular localization | process: transcription, induced | protein binding: Oct4 (disrupted) | PMID 23012367
- K374 sumoylation: SAVDVKPkDEAALYK | function: protein stabilization; molecular association, regulation; intracellular localization | process: transcription, induced | protein binding: Oct4 (disrupted) | PMID 23012367
- K401 sumoylation: RAPPTYVkVEVPGTF | function: protein stabilization; molecular association, regulation; intracellular localization | process: transcription, induced | protein binding: Oct4 (disrupted) | PMID 23012367
